D-Mannuronate
KEGG compound C02024
Also called: D-Mannuronic acid

Properties
Formula: C6H10O7
Exact mass: 194.0427
Mol weight: 194.14

Reactions
D-Mannonate + NAD+ <=> D-Mannuronate + NADH + H+ (R02455, EC 1.1.1.131)
D-Mannonate + NADP+ <=> D-Mannuronate + NADPH + H+ (R02456, EC 1.1.1.131)

Classification
Compounds with biological roles > Carbohydrates > Monosaccharides > Sugar acids
Nucleotide sugars [br08020.html] > Monosaccharides vs nucleotides

Cross-references
CAS: 6906-37-2
PubChem: 5119
ChEBI: 16224 30624 79047
PDB-CCD: BEM[PDBj] MAV[PDBj]
J-GLOBAL: J265.100I
